ZNF273 (Homo sapiens): relations recorded in Comparative Toxicogenomics Database
This database curates links between chemicals and genes. Its gene-to-gene pairs are inferred by rule, often only because both genes are linked to the same chemical, so the cited papers may not show a direct effect.

ZNF273 has its expression controlled by INS [PMID 28628672].
ZNF273 is affected by 3-isobutyl-1-methyl-7H-xanthine [PMID 28628672]; Gold [PMID 25523186]; N(alpha)-methyl-L-tryptophan [PMID 31054353]; aflatoxin B1 [PMID 20106945]; aflatoxin M1 [PMID 30928695]; benzo[a]pyrene [PMID 32234424]; bisphenol A [PMID 28628672, 31601247]; clothianidin [PMID 31626844]; cyclosporin A [PMID 25562108]; dexamethasone [PMID 28628672]; ethyl methanesulfonate [PMID 23649840]; formaldehyde [PMID 20655997]; fulvestrant [PMID 31601247]; indometacin [PMID 28628672]; methyl methanesulfonate [PMID 23649840]; nickel atom [PMID 24768652]; paracetamol [PMID 22230336]; resorcinol [PMID 22623647]; valproic acid [PMID 23179753, 28001369].